Ortholog: metalloreductase STEAP2
KEGG ortholog K14738
Symbol: STEAP2
EC: 1.16.1.-

[Pathways]
Mineral absorption (map04978)

[Functional classification]
KEGG Orthology (KO) > Brite Hierarchies > Protein families: genetic information processing > Membrane trafficking
Membrane trafficking > Exocytosis > Others > Others

[Genes in model organisms]
Homo sapiens (human): STEAP2
Mus musculus (house mouse): Steap2
Rattus norvegicus (rat): Steap2
Danio rerio (zebrafish): steap2

[Cross-references]
TC: 5.B.6.1.2

[References]
Ohgami RS et al. The Steap proteins are metalloreductases. Blood 108:1388-94 (2006) PMID:16609065
